Pathway figure: Rhinovirus-Induced Major Airway Mucin Production Involves a Novel TLR3-EGFR–Dependent Pathway
Paper: Rhinovirus-Induced Major Airway Mucin Production Involves a Novel TLR3-EGFR–Dependent Pathway. Lingxiang Zhu, et al. Am J Respir Cell Mol Biol. 2009 May;40(5):610-619. PMC2677440, F7
Automatic matches of the figure's words to Homo sapiens gene names (unchecked): AREG, TGFA, EGFR, TLR3, MUC5AC

Caption: Signaling pathway links RV infection and mucin expression. Question mark indicates that there may be other TRIF-independent pathways.
